Organism: Homo sapiens

Subunits:
Disintegrin and metalloproteinase domain-containing protein 15 (ADAM15, UniProt Q13444), EC 3.4.24.-. Active metalloproteinase with gelatinolytic and collagenolytic activity. Plays a role in the wound healing process. Mediates both heterotypic intraepithelial cell/T-cell interactions and homotypic T-cell aggregation. Inhibits beta-1 integrin-mediated cell adhesion and migration of airway smooth muscle cells. Suppresses cell motility on or towards fibronectin possibly by driving alpha-v/beta-1 integrin (ITAGV-ITGB1) cell surface expression via ERK1/2 inactivation. Cleaves E-cadherin in response to growth factor deprivation. Plays a role in glomerular cell migration. Plays a role in pathological neovascularization. May play a role in cartilage remodeling. May be proteolytically processed, during sperm epididymal maturation and the acrosome reaction. May play a role in sperm-egg binding through its disintegrin domain.
Integrin alpha-V (ITGAV, UniProt P06756). The alpha-V (ITGAV) integrins are receptors for vitronectin, cytotactin, fibronectin, fibrinogen, laminin, matrix metalloproteinase-2, osteopontin, osteomodulin, prothrombin, thrombospondin and vWF. They recognize the sequence R-G-D in a wide array of ligands. In case of HIV-1 infection, the interaction with extracellular viral Tat protein seems to enhance angiogenesis in Kaposi's sarcoma lesions.
Integrin beta-3 (ITGB3, UniProt P05106)

Enzyme or complex: ITGAV-ITGB3-ADAM15 complex